BioModels MODEL2103120001: Genome scale metabolic Model of Staphylococcus epidermidis (part 2 of 4)

Fully curated, genome-scale metabolic model for S. epidermidis RP62A

- LYS: initial 1e-07
- MAL: initial 1e-07
- MALONATE-S-ALD: symbol met_657; initial 1e-07
- MALONYL-COA: symbol met_658; initial 1e-07
- MALTOHEXAOSE: initial 1e-07
- MALTOPENTAOSE: initial 1e-07
- MALTOTETRAOSE: initial 1e-07
- MALTOTRIOSE: initial 1e-07
- MANNOSE-1P: symbol met_663; initial 1e-07
- MANNOSE-6P: symbol met_664; initial 1e-07
- MENAQUINONE: initial 1e-07
- MESO-DIAMINOPIMELATE: symbol met_666; initial 1e-07
- MET: initial 1e-07
- METHACRYLYL-COA: symbol met_668; initial 1e-07
- METHYL-GLYOXAL: symbol met_669; initial 1e-07
- METHYLAMINE: initial 1e-07
- METHYLBUT-CPD: symbol met_671; initial 1e-07
- METHYLENE-THF: symbol met_672; initial 1e-07
- METHYLENE-THF-GLU-N: symbol met_673; initial 1e-07
- METOH: initial 1e-07
- MEVALONATE: initial 1e-07
- MYO-INOSITOL: symbol met_676; initial 1e-07
- N-5-PHOSPHORIBOSYL-ANTHRANILATE: symbol met_677; initial 1e-07
- N-ACETYL-D-GALACTOSAMINE-6-PHOSPHATE: symbol met_678; initial 1e-07
- N-ACETYL-D-GLUCOSAMINE: symbol met_679; initial 1e-07
- N-ACETYL-D-GLUCOSAMINE-1-P: symbol met_680; initial 1e-07
- N-ACETYL-D-GLUCOSAMINE-6-P: symbol met_681; initial 1e-07
- N-ACETYL-GLUTAMYL-P: symbol met_682; initial 1e-07
- N-ALPHA-ACETYLORNITHINE: symbol met_683; initial 1e-07
- N-FORMIMINO-L-GLUTAMATE: symbol met_684; initial 1e-07
- N-FORMYLMETHIONINE: symbol met_685; initial 1e-07
- N-SUCCINYL-2-AMINO-6-KETOPIMELATE: symbol met_686; initial 1e-07
- N-SUCCINYLLL-2-6-DIAMINOPIMELATE: symbol met_687; initial 1e-07
- N1-ACETYLSPERMINE: symbol met_688; initial 1e-07
- N2-SUCCINYLGLUTAMATE: symbol met_689; initial 1e-07
- NA+: symbol met_690; initial 1e-07
- NACMUR: initial 1e-07
- NAD: initial 1e-07
- NADH: initial 1e-07
- NADP: initial 1e-07
- NADPH: initial 1e-07
- NIACINAMIDE: initial 1e-07
- NIACINE: initial 1e-07
- NICOTINAMIDE_NUCLEOTIDE: initial 1e-07
- NICOTINAMIDE_RIBOSE: initial 1e-07
- NICOTINATE_NUCLEOTIDE: initial 1e-07
- NITRATE: initial 1e-07
- NITRIC-OXIDE: symbol met_702; initial 1e-07
- NITRITE: initial 1e-07
- O-PHOSPHO-L-HOMOSERINE: symbol met_704; initial 1e-07
- O-SUCCINYL-L-HOMOSERINE: symbol met_705; initial 1e-07
- O-SUCCINYLBENZOATE: symbol met_706; initial 1e-07
- O-UREIDOHOMOSERINE: symbol met_707; initial 1e-07
- OCTAPRENYL-DIPHOSPHATE: symbol met_708; initial 1e-07
- OCTAPRENYL-METHYL-OH-METHOXY-BENZQ: symbol met_709; initial 1e-07
- OH: initial 1e-07
- OH-HEXANOYL-COA: symbol met_711; initial 1e-07
- OH-PYR: symbol met_712; initial 1e-07
- OLEATE-CPD: symbol met_713; initial 1e-07
- OLEOYL-COA: symbol met_714; initial 1e-07
- OROTATE: initial 1e-07
- OROTIDINE-5-PHOSPHATE: symbol met_716; initial 1e-07
- OXALACETIC_ACID: initial 1e-07
- OXALO-SUCCINATE: symbol met_718; initial 1e-07
- OXIDIZED-GLUTATHIONE: symbol met_719; initial 1e-07
- OXOPENTENOATE: initial 1e-07
- OXYGEN-MOLECULE: symbol met_721; initial 1e-07
- Ox-Glutaredoxins: symbol met_722; initial 1e-07
- Ox-Thioredoxin: symbol met_723; initial 1e-07
- Oxidized-NrdH-Proteins: symbol met_724; initial 1e-07
- Oxidized-ferredoxins: symbol met_725; initial 1e-07
- Oxidized-flavodoxins: symbol met_726; initial 1e-07
- P-AMINO-BENZOATE: symbol met_727; initial 1e-07
- P-HYDROXY-PHENYLPYRUVATE: symbol met_728; initial 1e-07
- P-RIBOSYL-4-SUCCCARB-AMINOIMIDAZOLE: symbol met_729; initial 1e-07
- P3I: initial 1e-07
- PALMITATE: initial 1e-07
- PALMITYL-COA: symbol met_732; initial 1e-07
- PANTETHEINE-P: symbol met_733; initial 1e-07
- PANTOTHENATE: initial 1e-07
- PAPS: initial 1e-07
- PHE: initial 1e-07
- PHENYL-PYRUVATE: symbol met_737; initial 1e-07
- PHENYLACETALDEHYDE: initial 1e-07
- PHOSPHO-ENOL-PYRUVATE: symbol met_739; initial 1e-07
- PHOSPHORIBOSYL-AMP: symbol met_740; initial 1e-07
- PHOSPHORIBOSYL-ATP: symbol met_741; initial 1e-07
- PHOSPHORIBOSYL-CARBOXY-AMINOIMIDAZOLE: symbol met_742; initial 1e-07
- PHOSPHORIBOSYL-FORMAMIDO-CARBOXAMIDE: symbol met_743; initial 1e-07
- PHOSPHORIBOSYL-FORMIMINO-AICAR-P: symbol met_744; initial 1e-07
- PHOSPHORIBULOSYL-FORMIMINO-AICAR-P: symbol met_745; initial 1e-07
- PHOSPHORYL-CHOLINE: symbol met_746; initial 1e-07
- PHYTOL: initial 1e-07
- PIA1: initial 1e-07
- PIA2: initial 1e-07
- PIA3: initial 1e-07
- PORPHOBILINOGEN: initial 1e-07
- PPI: initial 1e-07
- PRECURSOR-Z: symbol met_753; initial 1e-07
- PREPHENATE: initial 1e-07
- PRISTANATE: initial 1e-07
- PRO: initial 1e-07
- PROPANOL: initial 1e-07
- PROPIONATE: initial 1e-07
- PROPIONYL-COA: symbol met_759; initial 1e-07
- PROTOHEME: initial 1e-07
- PROTON: initial 1e-07
- PROTOPORPHYRINOGEN: initial 1e-07
- PROTOPORPHYRIN_IX: initial 1e-07
- PRPP: initial 1e-07
- PSEUDOURIDINE-5-P: symbol met_765; initial 1e-07
- PUTRESCINE: initial 1e-07
- PYRIDOXAL_PHOSPHATE: initial 1e-07
- PYRROLINE-HYDROXY-CARBOXYLATE: symbol met_768; initial 1e-07
- PYRUVATE: initial 1e-07
- Pi: initial 1e-07
- QUINOLINATE: initial 1e-07
- R-4-PHOSPHOPANTOTHENOYL-L-CYSTEINE: symbol met_772; initial 1e-07
- REDUCED-MENAQUINONE: symbol met_773; initial 1e-07
- RIBOFLAVIN: initial 1e-07
- RIBOSE: initial 1e-07
- RIBOSE-1-ARSENATE: symbol met_776; initial 1e-07
- RIBOSE-1P: symbol met_777; initial 1e-07
- RIBOSE-5P: symbol met_778; initial 1e-07
- RIBULOSE-5P: symbol met_779; initial 1e-07
- Rbo-P-Teichoic-aureus-peptidoglycan: symbol met_780; initial 1e-07
- Red-Glutaredoxins: symbol met_781; initial 1e-07
- Red-Thioredoxin: symbol met_782; initial 1e-07
- Reduced-NrdH-Proteins: symbol met_783; initial 1e-07
- Reduced-ferredoxins: symbol met_784; initial 1e-07
- Reduced-flavodoxins: symbol met_785; initial 1e-07
- S-3-HYDROXYBUTANOYL-COA: symbol met_786; initial 1e-07
- S-ACETYLDIHYDROLIPOAMIDE: symbol met_787; initial 1e-07
- S-ADENOSYL-4-METHYLTHIO-2-OXOBUTANOATE: symbol met_788; initial 1e-07
- S-ADENOSYLMETHIONINE: symbol met_789; initial 1e-07
- S-HYDROXYMETHYLGLUTATHIONE: symbol met_790; initial 1e-07
- S2O3: initial 1e-07
- SALICYLALDEHYDE: initial 1e-07
- SARCOSINE: initial 1e-07
- SELENATE: initial 1e-07
- SELENITE: initial 1e-07
- SELENOHOMOCYSTEINE: initial 1e-07
- SELENOMETHIONINE: initial 1e-07
- SER: initial 1e-07
- SHIKIMATE: initial 1e-07
- SHIKIMATE-5P: symbol met_800; initial 1e-07
- SIROHEME: initial 1e-07
- SIROHYDROCHLORIN: initial 1e-07
- SO3: initial 1e-07
- SORBITOL: initial 1e-07
- SPERMIDINE: initial 1e-07
- SPERMINE: initial 1e-07
- SS-DIMETHYL-BETA-PROPIOTHETIN: symbol met_807; initial 1e-07
- STREPTOMYCIN: initial 1e-07
- SUC: initial 1e-07
- SUC-COA: symbol met_810; initial 1e-07
- SUCC-S-ALD: symbol met_811; initial 1e-07
- SUCROSE: initial 1e-07
- SUCROSE-6P: symbol met_813; initial 1e-07
- SULFATE: initial 1e-07
- SULFO-CYSTEINE: symbol met_815; initial 1e-07
- SUPER-OXIDE: symbol met_816; initial 1e-07
- TAGATOSE-1-6-DIPHOSPHATE: symbol met_817; initial 1e-07
- TAGATOSE-6-PHOSPHATE: symbol met_818; initial 1e-07
- TDP: initial 1e-07
- THF: initial 1e-07
- THF-GLU-N: symbol met_821; initial 1e-07
- THIAMINE: initial 1e-07
- THIAMINE-P: symbol met_823; initial 1e-07
- THIAMINE-PYROPHOSPHATE: symbol met_824; initial 1e-07
- THR: initial 1e-07
- THREO-DS-ISO-CITRATE: symbol met_826; initial 1e-07
- THYMIDINE: initial 1e-07
- THYMINE: initial 1e-07
- THZ: initial 1e-07
- THZ-P: symbol met_830; initial 1e-07
- TMP: initial 1e-07
- TRIMETHYLSULFONIUM: initial 1e-07
- TRP: initial 1e-07
- TTP: initial 1e-07
- TYR: initial 1e-07
- Type-I-LTA: symbol met_836; initial 1e-07
- UDP: initial 1e-07
- UDP-AA-GLUTAMATE: symbol met_838; initial 1e-07
- UDP-AAGM-DIAMINOHEPTANEDIOATE: symbol met_839; initial 1e-07
- UDP-ACETYL-CARBOXYVINYL-GLUCOSAMINE: symbol met_840; initial 1e-07
- UDP-MANNAC: symbol met_841; initial 1e-07
- UDP-MANNACA: symbol met_842; initial 1e-07
- UDP-N-ACETYL-D-GLUCOSAMINE: symbol met_843; initial 1e-07
- UDP-N-ACETYLMURAMATE: symbol met_844; initial 1e-07
- UMP: initial 1e-07
- UNDECAPRENYL-DIPHOSPHATE: symbol met_846; initial 1e-07
- URACIL: initial 1e-07
- URATE: initial 1e-07
- UREA: initial 1e-07
- URIDINE: initial 1e-07
- UROCANATE: initial 1e-07
- UROPORPHYRINOGEN-III: symbol met_852; initial 1e-07
- UTP: initial 1e-07
- VAL: initial 1e-07
- VANILLYL_MANDELATE: initial 1e-07
- WATER: initial 1e-07
- XANTHINE: initial 1e-07
- XANTHOSINE: initial 1e-07
- XANTHOSINE-5-PHOSPHATE: symbol met_859; initial 1e-07
- XYLOSE: initial 1e-07
- XYLULOSE-5-PHOSPHATE: symbol met_861; initial 1e-07
- diacyl-3-O-glucl-1-6-gluc-sn-glycerol: symbol met_862; initial 1e-07
- glycogen: initial 1e-07
- x_2-KETOGLUTARATE: symbol met_864; initial 1e-07; fixed
- x_ACET: initial 1e-07; fixed
- x_ACETOIN: initial 1e-07; fixed
- x_ALA: initial 1e-07; fixed
- x_ARG: initial 1e-07; fixed
- x_ASN: initial 1e-07; fixed
- x_ASP: initial 1e-07; fixed
- x_ATP: initial 1e-07; fixed
- x_AWork: initial 1e-07; fixed
- x_Autoinducer_2A: initial 1e-07; fixed
- x_BUTANEDIOL: initial 1e-07; fixed
- x_BUTANOL: initial 1e-07; fixed
- x_BUTYRIC_ACID: initial 1e-07; fixed
- x_CL: initial 1e-07; fixed
- x_CO2: initial 1e-07; fixed
- x_CTP: initial 1e-07; fixed
- x_CYS: initial 1e-07; fixed
- x_CoA: initial 1e-07; fixed
- x_D-LACTATE: symbol met_882; initial 1e-07; fixed
- x_DAG: initial 1e-07; fixed
- x_DATP: initial 1e-07; fixed
- x_DCTP: initial 1e-07; fixed
- x_DGTP: initial 1e-07; fixed
- x_DTTP: initial 1e-07; fixed
- x_ETOH: initial 1e-07; fixed
- x_FAD: initial 1e-07; fixed
- x_FORMATE: initial 1e-07; fixed
- x_GLC: initial 1e-07; fixed
- x_GLC-DAG: symbol met_892; initial 1e-07; fixed
- x_GLC2-DAG: symbol met_893; initial 1e-07; fixed
- x_GLN: initial 1e-07; fixed
- x_GLT: initial 1e-07; fixed
- x_GLY: initial 1e-07; fixed
- x_GTP: initial 1e-07; fixed
- x_HIS: initial 1e-07; fixed
- x_HS: initial 1e-07; fixed
- x_ILE: initial 1e-07; fixed
- x_L-ASPARTATE: symbol met_901; initial 1e-07; fixed
- x_L-LACTATE: symbol met_902; initial 1e-07; fixed
- x_LEU: initial 1e-07; fixed
- x_LTA: initial 1e-07; fixed
- x_LYS: initial 1e-07; fixed
- x_MET: initial 1e-07; fixed
- x_Menaquinone: initial 1e-07; fixed
- x_NA+: symbol met_908; initial 1e-07; fixed
- x_NAD: initial 1e-07; fixed
- x_NADH: initial 1e-07; fixed
- x_NADP: initial 1e-07; fixed
- x_NADPH: initial 1e-07; fixed
- x_NH4: initial 1e-07; fixed
- x_NIACINE: initial 1e-07; fixed
- x_O2: initial 1e-07; fixed
- x_ORNIT: initial 1e-07; fixed
- x_PG: initial 1e-07; fixed
- x_PHE: initial 1e-07; fixed
- x_PIA1: initial 1e-07; fixed
- x_PIA2: initial 1e-07; fixed
- x_PIA3: initial 1e-07; fixed
- x_PRO: initial 1e-07; fixed
- x_PROTON: initial 1e-07; fixed
- x_PepGly: initial 1e-07; fixed
- x_Pi: initial 1e-07; fixed
- x_SER: initial 1e-07; fixed
- x_SUC: initial 1e-07; fixed
- x_SULFATE: initial 1e-07; fixed
- x_THR: initial 1e-07; fixed
- x_TRP: initial 1e-07; fixed
- x_TYR: initial 1e-07; fixed
- x_UTP: initial 1e-07; fixed
- x_VAL: initial 1e-07; fixed
- x_WATER: initial 1e-07; fixed
- x_WTA-PG_tx: symbol met_935; initial 1e-07; fixed
- x_acCoA: initial 1e-07; fixed
- x_glycogen: initial 1e-07; fixed
- x_succCoA: initial 1e-07; fixed

Reactions
1. 1.1.1.178-RXN: 2-METHYL-3-HYDROXY-BUTYRYL-COA + NAD <=> 2-METHYL-ACETO-ACETYL-COA + NADH + PROTON
2. 1.1.1.259-RXN: 3-HYDROXYPIMELYL-COA + NAD <=> 3-OXOPIMELOYL-COA + NADH + PROTON
3. 1.1.1.34-RXN: MEVALONATE + CO-A + 2 NADP <=> 2 PROTON + 2 NADPH + 3-HYDROXY-3-METHYL-GLUTARYL-COA
4. 1.1.1.39-RXN: MAL + NAD => CARBON-DIOXIDE + NADH + PYRUVATE
5. 1.1.1.8-RXN: DIHYDROXY-ACETONE-PHOSPHATE + NADH + PROTON => GLYCEROL-3P + NAD
6. 1.13.11.25-RXN: OXYGEN-MOLECULE + CPD-13709 => 3-HYDROXY-5917-TRIOXO-45910-DISECOA + PROTON
7. 1.2.1.25-RXN: 2-KETO-ISOVALERATE + NAD + CO-A => NADH + CARBON-DIOXIDE + ISOBUTYRYL-COA
8. 1.2.1.65-RXN: NAD + WATER + SALICYLALDEHYDE => NADH + 2 PROTON + CPD-110
9. 1.2.3.3-RXN: PYRUVATE + PROTON + OXYGEN-MOLECULE + Pi => ACETYL-P + CARBON-DIOXIDE + HYDROGEN-PEROXIDE
10. 1.4.3.19-RXN: WATER + GLY + OXYGEN-MOLECULE => AMMONIUM + GLYOX + HYDROGEN-PEROXIDE
11. 1.5.1.15-RXN: METHYLENE-THF-GLU-N + 2 PROTON + NAD <=> 5-10-METHENYL-THF-GLU-N + NADH
12. 1.5.1.19-RXN: CPD-308 + WATER + NADP => NADPH + 2-KETOGLUTARATE + PROTON + ARG
13. 1.5.1.20-RXN: 5-METHYL-THF-GLU-N + NAD <=> METHYLENE-THF-GLU-N + NADH + PROTON
14. 1.7.2.2-RXN: 6 Cytochromes-C-Reduced + NITRITE + 8 PROTON => AMMONIUM + 2 WATER + 6 Cytochromes-C-Oxidized
15. 1.8.4.8-RXN: 2 PROTON + 3-5-ADP + SO3 + Ox-Thioredoxin <=> Red-Thioredoxin + PAPS
16. 1PFRUCTPHOSN-RXN: ATP + FRU1P => FRUCTOSE-16-DIPHOSPHATE + PROTON + ADP
17. 1TRANSKETO-RXN: D-SEDOHEPTULOSE-7-P + GAP <=> XYLULOSE-5-PHOSPHATE + RIBOSE-5P
18. 2-DEHYDROPANTOATE-REDUCT-RXN: NADPH + 2-DEHYDROPANTOATE + PROTON => NADP + L-PANTOATE
19. 2-ISOPROPYLMALATESYN-RXN: 2-KETO-ISOVALERATE + WATER + ACETYL-COA <=> PROTON + 3-CARBOXY-3-HYDROXY-ISOCAPROATE + CO-A
20. 2-KETOGLUTARATE_bp_tx: 2-KETOGLUTARATE + 2 PROTON => x_2-KETOGLUTARATE + 2 x_PROTON
21. 2-METHYLACYL-COA-DEHYDROGENASE-RXN: 2-METHYL-BUTYRYL-COA + MENAQUINONE <=> REDUCED-MENAQUINONE + CPD-1083
22. 2-METHYLCITRATE-SYNTHASE-RXN: PROPIONYL-COA + OXALACETIC_ACID + WATER => CPD-622 + PROTON + CO-A
23. 2-OXOBUTYRATE-SYNTHASE-RXN: PROPIONYL-COA + 2 Reduced-ferredoxins + CARBON-DIOXIDE + PROTON => 2 Oxidized-ferredoxins + 2-OXOBUTANOATE + CO-A
24. 2-OXOGLUTARATE-SYNTHASE-RXN: 2 Oxidized-ferredoxins + 2-KETOGLUTARATE + CO-A => SUC-COA + 2 Reduced-ferredoxins + PROTON + CARBON-DIOXIDE
25. 2-OXOPENT-4-ENOATE-HYDRATASE-RXN: WATER + OXOPENTENOATE => 4-HYDROXY-2-KETOVALERATE
26. 2.1.1.151-RXN: COBALT-SIROHYDROCHLORIN + S-ADENOSYLMETHIONINE => COBALT-FACTOR-III + ADENOSYL-HOMO-CYS + PROTON
27. 2.1.1.19-RXN: CPD-7670 + 5-METHYL-THF + PROTON => THF + TRIMETHYLSULFONIUM
28. 2.3.1.157-RXN: GLUCOSAMINE-1P + ACETYL-COA <=> CO-A + N-ACETYL-D-GLUCOSAMINE-1-P + PROTON
29. 2.4.1.53-RXN: UDP-N-ACETYL-D-GLUCOSAMINE + CPD-19303 => CPD-19793 + UDP + PROTON
30. 2.5.1.19-RXN: PHOSPHO-ENOL-PYRUVATE + SHIKIMATE-5P <=> 3-ENOLPYRUVYL-SHIKIMATE-5P + Pi
31. 2.5.1.64-RXN: ISOCHORISMATE + 2-KETOGLUTARATE + PROTON => CPD-9924 + CARBON-DIOXIDE
32. 2.6.1.22-RXN: 2-KETOGLUTARATE + CPD-466 <=> GLT + CH3-MALONATE-S-ALD
33. 2.7.1.121-RXN: DIHYDROXYACETONE + PHOSPHO-ENOL-PYRUVATE => PYRUVATE + DIHYDROXY-ACETONE-PHOSPHATE
34. 2.7.1.148-RXN: 4-CYTIDINE-5-DIPHOSPHO-2-C + ATP => 2-PHOSPHO-4-CYTIDINE-5-DIPHOSPHO-2-C-MET + PROTON + ADP
35. 2.7.3.9-RXN: PHOSPHO-ENOL-PYRUVATE + Hpr-Histidine => PYRUVATE + Hpr-pi-phospho-L-histidines
36. 2.7.7.13-RXN: GTP + PROTON + MANNOSE-1P => PPI + GDP-MANNOSE
37. 2.7.7.15-RXN: CTP + PROTON + PHOSPHORYL-CHOLINE => CDP-CHOLINE + PPI
38. 2.7.7.34-RXN: GTP + PROTON + GLC-1-P => PPI + GDP-D-GLUCOSE
39. 2.7.7.39-RXN: GLYCEROL-3P + CTP + PROTON <=> PPI + CPD-606
40. 2.7.7.40-RXN: CTP + PROTON + CPD-372 <=> CPD-1111 + PPI
41. 2.7.7.60-RXN: CTP + PROTON + 2-C-METHYL-D-ERYTHRITOL-4-PHOSPHATE => PPI + 4-CYTIDINE-5-DIPHOSPHO-2-C
42. 2.8.3.9-RXN: ACETOACETYL-COA + BUTYRIC_ACID => BUTYRYL-COA + 3-KETOBUTYRATE
43. 24-DIAMINOPENTANOATE-DEHYDROGENASE-RXN-(NAD): NAD + 24DINH2-PENTANOATE + WATER => NADH + PROTON + AMMONIUM + CPD-299
44. 2KETO-3METHYLVALERATE-RXN: NAD + CO-A + 2-KETO-3-METHYL-VALERATE <=> NADH + CARBON-DIOXIDE + 2-METHYL-BUTYRYL-COA
45. 2KETO-4METHYL-PENTANOATE-DEHYDROG-RXN: NAD + 2K-4CH3-PENTANOATE + CO-A => NADH + ISOVALERYL-COA + CARBON-DIOXIDE
46. 2OXOGLUTARATEDEH-RXN: NAD + 2-KETOGLUTARATE + CO-A => NADH + SUC-COA + CARBON-DIOXIDE
47. 2PGADEHYDRAT-RXN: 2-PG <=> WATER + PHOSPHO-ENOL-PYRUVATE
48. 2TRANSKETO-RXN: XYLULOSE-5-PHOSPHATE + ERYTHROSE-4P <=> FRUCTOSE-6P + GAP
49. 3-CH3-2-OXOBUTANOATE-OH-CH3-XFER-RXN: WATER + METHYLENE-THF + 2-KETO-ISOVALERATE <=> 2-DEHYDROPANTOATE + THF
50. 3-DEHYDROQUINATE-DEHYDRATASE-RXN: DEHYDROQUINATE <=> WATER + 3-DEHYDRO-SHIKIMATE
51. 3-DEHYDROQUINATE-SYNTHASE-RXN: 3-DEOXY-D-ARABINO-HEPTULOSONATE-7-P <=> DEHYDROQUINATE + Pi
52. 3-HYDROXBUTYRYL-COA-DEHYDRATASE-RXN: CPD-650 <=> WATER + CROTONYL-COA
53. 3-HYDROXYISOBUTYRATE-DEHYDROGENASE-RXN: NAD + CPD-12175 <=> PROTON + NADH + CH3-MALONATE-S-ALD
54. 3-HYDROXYISOBUTYRYL-COA-HYDROLASE-RXN: WATER + CPD-12173 => CO-A + CPD-12175 + PROTON
55. 3-ISOPROPYLMALDEHYDROG-RXN: 2-D-THREO-HYDROXY-3-CARBOXY-ISOCAPROATE + NAD <=> NADH + CPD-7100 + PROTON
56. 3-ISOPROPYLMALISOM-RXN: 3-CARBOXY-3-HYDROXY-ISOCAPROATE <=> WATER + CPD-9451
57. 3.1.1.64-RXN: WATER + CHOCOLA_A => CPD-13524 + PALMITATE + PROTON
58. 3.1.4.2-RXN: WATER + L-1-GLYCERO-PHOSPHORYLCHOLINE => GLYCEROL-3P + CHOLINE + PROTON
59. 3.4.17.14-RXN: WATER + C3 => CPD-12258 + D-ALANINE
60. 3.5.1.80-RXN: WATER + N-ACETYL-D-GALACTOSAMINE-6-PHOSPHATE => D-GALACTOSAMINE-6-PHOSPHATE + ACET
61. 325-BISPHOSPHATE-NUCLEOTIDASE-RXN: WATER + 3-5-ADP => AMP + Pi
62. 3PGAREARR-RXN: 2-PG <=> G3P
63. 4-HYDROXYBUTYRATE-DEHYDROGENASE-RXN: 4-HYDROXY-BUTYRATE + NAD <=> PROTON + NADH + SUCC-S-ALD
64. 4.1.1.74-RXN: INDOLE_PYRUVATE + PROTON => INDOLE_ACETALDEHYDE + CARBON-DIOXIDE
65. 4.2.1.100-RXN: 6-HYDROXYCYCLOHEX-1-ENE-1-CARBONYL-COA <=> WATER + CYCLOHEXA-15-DIENE-1-CARBONYL-COA
66. 4.2.3.12-RXN: DIHYDRONEOPTERIN-P3 => P3I + PROTON + 6-PYRUVOYL-5678-TETRAHYDROPTERIN
67. 4.2.3.25-RXN: WATER + GERANYL-PP <=> CPD-8997 + PPI
68. 4.2.3.26-RXN: WATER + GERANYL-PP <=> CPD-8996 + PPI
69. 4.3.1.17-RXN: SER => PYRUVATE + AMMONIUM
70. 4.99.1.3-RXN: SIROHYDROCHLORIN + CO+2 <=> COBALT-SIROHYDROCHLORIN + 2 PROTON
71. 5-FORMYL-THF-CYCLO-LIGASE-RXN: 5-FORMYL-THF + ATP => 5-10-METHENYL-THF + Pi + ADP
72. 5-METHYLTHIOADENOSINE-PHOSPHORYLASE-RXN: Pi + 5-METHYLTHIOADENOSINE <=> CPD-444 + ADENINE
73. 5.4.2.10-RXN: GLUCOSAMINE-1P <=> D-GLUCOSAMINE-6-P
74. 6-CARBOXYHEXANOATE--COA-LIGASE-RXN: CPD-205 + ATP + CO-A => CPD-558 + PPI + AMP
75. 6.1.1.13-RXN: 1-Phosphatidyl-2-O-D-Ala-Glycerol + CPD-19311_peri => CPD-19305 + L-1-PHOSPHATIDYL-GLYCEROL
76. 6.3.2.10-RXN: D-ALA-D-ALA + CPD-209 + ATP => ADP + PROTON + C3 + Pi
77. 6.3.2.7-RXN: LYS + UDP-AA-GLUTAMATE + ATP => ADP + CPD-209 + PROTON + Pi
78. 6.3.5.6-RXN: GLN + WATER + L-aspartyl-tRNAAsn + ATP => ADP + PROTON + Charged-ASN-tRNAs + Pi + GLT
79. 6PFRUCTPHOS-RXN: FRUCTOSE-6P + ATP <=> FRUCTOSE-16-DIPHOSPHATE + ADP + PROTON
80. 6PGLUCONOLACT-RXN: WATER + D-6-P-GLUCONO-DELTA-LACTONE => CPD-2961 + PROTON
81. 7KAPSYN-RXN: CPD-558 + PROTON + L-ALPHA-ALANINE => CARBON-DIOXIDE + CO-A + 8-AMINO-7-OXONONANOATE
82. ACETALD-DEHYDROG-RXN: NAD + ACETALD + CO-A <=> NADH + PROTON + ACETYL-COA
83. ACETATE--COA-LIGASE-ADP-FORMING-RXN: ATP + CO-A + ACET <=> ADP + ACETYL-COA + Pi
84. ACETATE--COA-LIGASE-RXN: ATP + CO-A + ACET => PPI + ACETYL-COA + AMP
85. ACETATEKIN-RXN: ATP + ACET <=> ACETYL-P + ADP
86. ACETOIN_bp_tx: ACETOIN => x_ACETOIN
87. ACETOLACTATE-DECARBOXYLASE-RXN: PROTON + 2-ACETO-LACTATE => CPD-10353 + CARBON-DIOXIDE
88. ACETOLACTREDUCTOISOM-RXN: CPD-13357 + NADP <=> NADPH + PROTON + 2-ACETO-LACTATE
89. ACETOLACTSYN-RXN: 2 PYRUVATE + PROTON => CARBON-DIOXIDE + 2-ACETO-LACTATE
90. ACETOOHBUTREDUCTOISOM-RXN: NADPH + 2-ACETO-2-HYDROXY-BUTYRATE + PROTON => NADP + 1-KETO-2-METHYLVALERATE
91. ACETOOHBUTSYN-RXN: 2-OXOBUTANOATE + PYRUVATE + PROTON => 2-ACETO-2-HYDROXY-BUTYRATE + CARBON-DIOXIDE
92. ACETYL-COA-ACETYLTRANSFER-RXN: 2 ACETYL-COA <=> CO-A + ACETOACETYL-COA
93. ACETYL-COA-CARBOXYLTRANSFER-RXN: ATP + HCO3 + ACETYL-COA => MALONYL-COA + ADP + PROTON + Pi
94. ACETYLGLUTKIN-RXN: ATP + ACETYL-GLU => N-ACETYL-GLUTAMYL-P + ADP
95. ACETYLHOMOSER-CYS-RXN: HS + CPD-667 => HOMO-CYS + PROTON + ACET
96. ACETYLORNDEACET-RXN: WATER + N-ALPHA-ACETYLORNITHINE => ACET + L-ORNITHINE
97. ACETYLORNTRANSAM-RXN: CPD-469 + GLT => 2-KETOGLUTARATE + N-ALPHA-ACETYLORNITHINE
98. ACET_bp_tx: PROTON + ACET => x_ACET + x_PROTON
99. ACONITATEDEHYDR-RXN: CIT <=> WATER + CIS-ACONITATE
100. ACONITATEHYDR-RXN: WATER + CIS-ACONITATE <=> THREO-DS-ISO-CITRATE
101. ACSERLY-RXN: HS + ACETYLSERINE <=> CYS + PROTON + ACET
102. ADCLY-RXN: 4-AMINO-4-DEOXYCHORISMATE <=> PYRUVATE + P-AMINO-BENZOATE + PROTON
103. ADDALT-RXN: WATER + DEOXYADENOSINE + PROTON <=> DEOXYINOSINE + AMMONIUM
104. ADENODEAMIN-RXN: WATER + ADENOSINE + PROTON <=> INOSINE + AMMONIUM
105. ADENOSINE-NUCLEOSIDASE-RXN: WATER + ADENOSINE => RIBOSE + ADENINE
106. ADENOSINETRIPHOSPHATASE-RXN: WATER + ATP => PROTON + Pi + ADP
107. ADENOSYLHOMOCYSTEINE-NUCLEOSIDASE-RXN: WATER + ADENOSYL-HOMO-CYS => CPD-564 + ADENINE
108. ADENPHOSPHOR-RXN: ADENOSINE + Pi <=> RIBOSE-1P + ADENINE
109. ADENPRIBOSYLTRAN-RXN: PRPP + ADENINE => AMP + PPI
110. ADENYL-KIN-RXN: AMP + ATP => 2 ADP
111. ADENYLOSUCCINATE-SYNTHASE-RXN: L-ASPARTATE + GTP + IMP => GDP + 2 PROTON + Pi + ADENYLOSUCC
112. ADENYLYLSULFKIN-RXN: APS + ATP <=> PAPS + ADP + PROTON
113. ADOMET-DMK-METHYLTRANSFER-RXN: CPD-12115 + S-ADENOSYLMETHIONINE => REDUCED-MENAQUINONE + ADENOSYL-HOMO-CYS + PROTON
114. ADPREDUCT-RXN: WATER + Ox-Thioredoxin + DADP <=> Red-Thioredoxin + ADP
115. AICARSYN-RXN: P-RIBOSYL-4-SUCCCARB-AMINOIMIDAZOLE <=> FUM + AICAR
116. AICARTRANSFORM-RXN: 10-FORMYL-THF + AICAR <=> PHOSPHORIBOSYL-FORMAMIDO-CARBOXAMIDE + THF
117. AIRCARBOXY-RXN: 5-PHOSPHORIBOSYL-5-AMINOIMIDAZOLE + CARBON-DIOXIDE => PHOSPHORIBOSYL-CARBOXY-AMINOIMIDAZOLE + 2 PROTON
118. AIRS-RXN: ATP + 5-PHOSPHORIBOSYL-N-FORMYLGLYCINEAMIDINE => ADP + PROTON + 5-PHOSPHORIBOSYL-5-AMINOIMIDAZOLE + Pi
119. AKPTHIOL-RXN: CO-A + CPD-299 => ACETYL-COA + D-ALANINE
120. ALANINE-AMINOTRANSFERASE-RXN: L-ALPHA-ALANINE + 2-KETOGLUTARATE <=> PYRUVATE + GLT
121. ALANINE-DEHYDROGENASE-RXN: NAD + WATER + L-ALPHA-ALANINE => NADH + PYRUVATE + PROTON + AMMONIUM
122. ALARACECAT-RXN: L-ALPHA-ALANINE <=> D-ALANINE
123. ALCOHOL-DEHYDROG-RXN: ETOH + NAD <=> NADH + PROTON + ACETALD
124. ALDOSE1EPIM-RXN: GALACTOSE <=> ALPHA-D-GALACTOSE
125. ALLOPHANATE-HYDROLASE-RXN: WATER + 3 PROTON + CPD-578 => 2 AMMONIUM + 2 CARBON-DIOXIDE
126. AMMONIUM_mm_tx: x_NH4 => AMMONIUM
127. AMMONIUM_tx: AMMONIUM => x_NH4
128. AMP-DEPHOSPHORYLATION-RXN: WATER + AMP => Pi + ADENOSINE
129. AMPSYN-RXN: ADENYLOSUCC <=> AMP + FUM
130. AMYLOMALT-RXN: GLC + MALTOTETRAOSE <=> ALPHA-MALTOSE + MALTOTRIOSE
131. ANTHRANSYN-RXN: CHORISMATE + GLN <=> ANTHRANILATE + PYRUVATE + PROTON + GLT
132. ARABISOM-RXN: ARABINOSE <=> L-RIBULOSE
133. ARGININE-DEIMINASE-RXN: WATER + ARG <=> AMMONIUM + L-CITRULLINE
134. ARGSUCCINLYA-RXN: L-ARGININO-SUCCINATE <=> FUM + ARG
135. ARGSUCCINSYN-RXN: L-ASPARTATE + L-CITRULLINE + ATP => PPI + L-ARGININO-SUCCINATE + PROTON + AMP
136. ARG_AA_bm_tx: ARG => x_ARG
137. ARG_AA_mm_tx: WATER + ATP + x_ARG => ADP + PROTON + ARG + Pi
138. ARG_ORN_antip_AA_mm_tx: x_ARG + L-ORNITHINE <=> x_ORNIT + ARG
139. ASN_AA_bm_tx: ASN => x_ASN
140. ASN_AA_mm_tx: x_ASN => ASN
141. ASPAMINOTRANS-RXN: L-ASPARTATE + 2-KETOGLUTARATE <=> GLT + OXALACETIC_ACID
142. ASPARAGHYD-RXN: WATER + ASN => L-ASPARTATE + AMMONIUM
143. ASPARTATE-SEMIALDEHYDE-DEHYDROGENASE-RXN: NADP + L-ASPARTATE-SEMIALDEHYDE + Pi <=> PROTON + NADPH + L-BETA-ASPARTYL-P
144. ASPARTATEKIN-RXN: L-ASPARTATE + ATP <=> L-BETA-ASPARTYL-P + ADP
145. ASPCARBTRANS-RXN: L-ASPARTATE + CARBAMOYL-P <=> CARBAMYUL-L-ASPARTATE + Pi + PROTON
146. ASPDECARBOX-RXN: L-ASPARTATE + PROTON => B-ALANINE + CARBON-DIOXIDE
147. ATPASE-RXN: WATER + ATP => ADP + PROTON + x_AWork + Pi
148. ATPPHOSPHORIBOSYLTRANS-RXN: PRPP + PROTON + ATP => PHOSPHORIBOSYL-ATP + PPI
149. ATPSYN-RXN: ADP + 4 x_PROTON + Pi => 3 PROTON + WATER + ATP
150. ATP_bm_tx: ATP => x_ATP
151. AZOBENZENE-REDUCTASE-RXN: CPD0-1148 + 2 NADP + ANILINE => 2 PROTON + 4-DIMETHYLAMINOPHENYLAZOBENZENE + 2 NADPH
152. Acetylhomoser_cys_rxn_b: CYS + CPD-667 => L-CYSTATHIONINE + PROTON + ACET
153. Autoinducer_2_sink_tx: CPD-10774 => x_Autoinducer_2A
154. BADH-RXN: NAD + BETAINE_ALDEHYDE + WATER <=> NADH + 2 PROTON + BETAINE
155. BISPHOSPHOGLYCERATE-MUTASE-RXN: DPG => 23-DIPHOSPHOGLYCERATE + PROTON
156. BISPHOSPHOGLYCERATE-PHOSPHATASE-RXN: WATER + 23-DIPHOSPHOGLYCERATE => G3P + Pi
157. BRANCHED-CHAINAMINOTRANSFERILEU-RXN: ILE + 2-KETOGLUTARATE <=> GLT + 2-KETO-3-METHYL-VALERATE
158. BRANCHED-CHAINAMINOTRANSFERLEU-RXN: LEU + 2-KETOGLUTARATE <=> 2K-4CH3-PENTANOATE + GLT
159. BRANCHED-CHAINAMINOTRANSFERVAL-RXN: 2-KETOGLUTARATE + VAL <=> 2-KETO-ISOVALERATE + GLT
160. BUTANAL-DEHYDROGENASE-RXN-(NAD): NAD + BUTANAL + CO-A <=> NADH + PROTON + BUTYRYL-COA
161. BUTANAL-DEHYDROGENASE-RXN-(NADP): BUTANAL + CO-A + NADP <=> PROTON + NADPH + BUTYRYL-COA
162. BUTANEDIOL_bp_tx: BUTANEDIOL => x_BUTANEDIOL
163. BUTANOL_bp_tx: BUTANOL => x_BUTANOL
164. BUTYRATE-KINASE-RXN: BUTYRYL-P + ADP => BUTYRIC_ACID + ATP
165. BUTYRIC_ACID_bp_tx: BUTYRIC_ACID + PROTON => x_BUTYRIC_ACID + x_PROTON
166. BUTYRYL-COA-DEHYDROGENASE-RXN: REDUCED-MENAQUINONE + CROTONYL-COA => BUTYRYL-COA + MENAQUINONE
167. CARBAMATE-KINASE-RXN: AMMONIUM + CARBON-DIOXIDE + ATP <=> ADP + 2 PROTON + CARBAMOYL-P
168. CARBON-DIOXIDE_bp_tx: CARBON-DIOXIDE => x_CO2
169. CARBPSYN-RXN: GLN + HCO3 + WATER + 2 ATP => 2 ADP + 2 PROTON + CARBAMOYL-P + Pi + GLT
170. CARDIOLIPSYN-RXN: 2 L-1-PHOSPHATIDYL-GLYCEROL => GLYCEROL + CARDIOLIPIN
171. CATAL-RXN: 2 HYDROGEN-PEROXIDE => 2 WATER + OXYGEN-MOLECULE
172. CDPDIGLYSYN-RXN: CTP + L-PHOSPHATIDATE + PROTON <=> CDPDIACYLGLYCEROL + PPI
173. CDPKIN-RXN: CDP + ATP <=> CTP + ADP
174. CDPREDUCT-RXN: Red-Thioredoxin + CDP => WATER + Ox-Thioredoxin + DCDP
175. CHORISMATE-SYNTHASE-RXN: 3-ENOLPYRUVYL-SHIKIMATE-5P <=> Pi + CHORISMATE
176. CHORISMATEMUT-RXN: CHORISMATE <=> PREPHENATE
177. CITSYN-RXN: OXALACETIC_ACID + WATER + ACETYL-COA => PROTON + CIT + CO-A
178. CL_bm_tx: CARDIOLIPIN => x_CL
179. COA-DISULFIDE-REDUCTASE-NADH-RXN: 2 CO-A + NADP <=> CPD-317 + NADPH + PROTON
180. CTPSYN-RXN: GLN + WATER + UTP + ATP => CTP + ADP + 2 PROTON + Pi + GLT
181. CTP_bm_tx: CTP => x_CTP
182. CYSTATHIONINE-BETA-LYASE-RXN: WATER + L-CYSTATHIONINE => HOMO-CYS + PYRUVATE + AMMONIUM
183. CYSTATHIONINE-BETA-SYNTHASE-RXN: HOMO-CYS + SER <=> WATER + L-CYSTATHIONINE
184. CYS_AA_bm_tx: CYS => x_CYS
185. CYS_AA_mm_tx: WATER + ATP + x_CYS => CYS + ADP + PROTON + Pi
186. CYTIDEAM-RXN: WATER + PROTON + DEOXYCYTIDINE <=> DEOXYURIDINE + AMMONIUM
187. CYTIDEAM2-RXN: WATER + CYTIDINE + PROTON <=> AMMONIUM + URIDINE
188. CYTIDINEKIN-RXN: GTP + CYTIDINE => GDP + PROTON + CMP
189. CYTIKIN-RXN: CYTIDINE + ATP => PROTON + ADP + CMP
190. CYTOCHROME-C-OXIDASE-RXN: 4 Cytochromes-C-Reduced + 8 PROTON + OXYGEN-MOLECULE => 4 x_PROTON + 2 WATER + 4 Cytochromes-C-Oxidized
191. CoA_bm_tx: CO-A => x_CoA
192. D-ALANINE-AMINOTRANSFERASE-RXN: 2-KETOGLUTARATE + D-ALANINE <=> D-GLT + PYRUVATE
193. D-LACTATE_bp_tx: D-LACTATE + PROTON => x_D-LACTATE + x_PROTON
194. D-PPENTOMUT-RXN: DEOXY-D-RIBOSE-1-PHOSPHATE <=> DEOXY-RIBOSE-5P
195. D-RIBULOKIN-RXN: ATP + D-RIBULOSE => RIBULOSE-5P + PROTON + ADP
196. DADPKIN-RXN: ATP + DADP => DATP + ADP
197. DAG_bm_tx: DIACYLGLYCEROL => x_DAG
198. DAHPSYN-RXN: WATER + PHOSPHO-ENOL-PYRUVATE + ERYTHROSE-4P <=> Pi + 3-DEOXY-D-ARABINO-HEPTULOSONATE-7-P
199. DALADALALIG-RXN: ATP + 2 D-ALANINE => D-ALA-D-ALA + ADP + PROTON + Pi
200. DAPASYN-RXN: S-ADENOSYLMETHIONINE + 8-AMINO-7-OXONONANOATE <=> S-ADENOSYL-4-METHYLTHIO-2-OXOBUTANOATE + DIAMINONONANOATE
201. DATP_bm_tx: DATP => x_DATP
202. DCDPKIN-RXN: DCDP + ATP <=> ADP + DCTP
203. DCMP-DEAMINASE-RXN: WATER + DCMP + PROTON => DUMP + AMMONIUM
204. DCTP-DEAM-RXN: WATER + PROTON + DCTP => DUTP + AMMONIUM
205. DCTP_bm_tx: DCTP => x_DCTP
206. DEOXYADENOSINE-KINASE-RXN: DEOXYADENOSINE + ATP <=> PROTON + DAMP + ADP
207. DEOXYADENPHOSPHOR-RXN: Pi + DEOXYADENOSINE <=> DEOXY-D-RIBOSE-1-PHOSPHATE + ADENINE
208. DEOXYADENYLATE-KINASE-RXN: DAMP + ATP <=> ADP + DADP
209. DEOXYGUANOSINE-KINASE-RXN: DEOXYGUANOSINE + ATP <=> DGMP + PROTON + ADP
210. DEOXYGUANPHOSPHOR-RXN: DEOXYGUANOSINE + Pi <=> DEOXY-D-RIBOSE-1-PHOSPHATE + GUANINE
211. DEOXYINOPHOSPHOR-RXN: DEOXYINOSINE + Pi <=> DEOXY-D-RIBOSE-1-PHOSPHATE + HYPOXANTHINE
212. DEOXYRIBOSE-P-ALD-RXN: DEOXY-RIBOSE-5P <=> ACETALD + GAP
213. DEPHOSPHOCOAKIN-RXN: ATP + DEPHOSPHO-COA <=> CO-A + PROTON + ADP
214. DETHIOBIOTIN-SYN-RXN: CARBON-DIOXIDE + ATP + DIAMINONONANOATE => ADP + DETHIOBIOTIN + 3 PROTON + Pi
215. DGDPKIN-RXN: DGDP + ATP <=> DGTP + ADP
216. DGTP_bm_tx: DGTP => x_DGTP
217. DHBDEHYD-RXN: DIHYDRO-DIOH-BENZOATE + NAD <=> PROTON + NADH + 2-3-DIHYDROXYBENZOATE
218. DHHB-METHYLTRANSFER-RXN: S-ADENOSYLMETHIONINE + OCTAPRENYL-METHYL-OH-METHOXY-BENZQ => ADENOSYL-HOMO-CYS + PROTON + CPD-9956
219. DIACYLGLYKIN-RXN: DIACYLGLYCEROL + ATP <=> L-PHOSPHATIDATE + ADP + PROTON